# UDP-galactose:sucrose 6F-alpha-D-galactosyltransferase
KEGG reaction R06130

Equation
Sucrose + UDP-D-galactose <=> Planteose + UDP

Enzymes
- sucrose 6F-alpha-galactosyltransferase (EC 2.4.1.167)

Comment
- Same as: R00809
